Fam3c
Organism: Mus musculus
Protein name: Protein FAM3C

Receptors in cell-cell communication lists:
1. Glra2 (Glycine receptor subunit alpha-2): listed by LIANA mouse consensus, NicheNet v1; predicted
2. Lifr (Leukemia inhibitory factor receptor): listed by ConnectomeDB2025, LIANA mouse consensus; inferred from the human pair; PMID 30692635
3. Ffar2 (Free fatty acid receptor 2): listed by LIANA mouse consensus
4. Lamp1 (Lysosome-associated membrane glycoprotein 1): listed by LIANA mouse consensus
5. Pdcd1 (Programmed cell death protein 1): listed by LIANA mouse consensus